Possible Homo sapiens genes, matched automatically to the figure's text: EGF, TGFA, AR, CRK, BTC, JUN, HBEGF, MYC, SHE, NRG1, GRB2, RIN3, NRG2, MTOR, BAD, NRG3, NRG4

Caption: Potential candidate genes for osimertinib resistance presented within cancer-related signal pathway.
Paper: Novel Resistance Mechanisms to Osimertinib Analysed by Whole-Exome Sequencing in Non-Small Cell Lung Cancer. Zhen Wu, et al. Cancer Manag Res. 2021;13:2025-2032. PMC7920504, Figure 4
Pathway figure: Candidate genes for osimertinib resistance presented within cancer-related signal pathway
